Equation: glutaryl-CoA + A = (2E)-glutaconyl-CoA + AH2
Left side:
- glutaryl-CoA [glutaryl-CoA(5−)]: CHEBI:57378; formula C26H37N7O19P3S, charge -5; SMILES CC(C)(COP(=O)([O-])OP(=O)([O-])OC[C@H]1O[C@@H](n2cnc3c(N)ncnc32)[C@H](O)[C@@H]1OP(=O)([O-])[O-])[C@@H](O)C(=O)NCCC(=O)NCCSC(=O)CCCC(=O)[O-]
- A [hydrogen acceptor]: CHEBI:13193; formula R, charge 0; SMILES *
Right side:
- (2E)-glutaconyl-CoA [trans-4-carboxybut-2-enoyl-CoA(5−)]: CHEBI:57353; formula C26H35N7O19P3S, charge -5; SMILES CC(C)(COP(=O)([O-])OP(=O)([O-])OC[C@H]1O[C@@H](n2cnc3c(N)ncnc32)[C@H](O)[C@@H]1OP(=O)([O-])[O-])[C@@H](O)C(=O)NCCC(=O)NCCSC(=O)/C=C/CC(=O)[O-]
- AH2 [hydrogen donor]: CHEBI:17499; formula H2R, charge 0; SMILES [H]*[H]
Reaction SMILES (left to right): CC(C)(COP(=O)([O-])OP(=O)([O-])OC[C@H]1O[C@@H](N2C=NC3=C2N=CN=C3N)[C@H](O)[C@@H]1OP(=O)([O-])[O-])[C@@H](O)C(=O)NCCC(=O)NCCSC(=O)CCCC(=O)[O-].*>>CC(C)(COP(=O)([O-])OP(=O)([O-])OC[C@H]1O[C@@H](N2C=NC3=C2N=CN=C3N)[C@H](O)[C@@H]1OP(=O)([O-])[O-])[C@@H](O)C(=O)NCCC(=O)NCCSC(=O)/C=C/CC(=O)[O-].[H]*[H]
Status: approved, chemically balanced.

Enzymes curated in Swiss-Prot (1 proteins, 1 organisms):
- Desulfococcus multivorans: Acd (C3UVB0; experimental; PMID:19395484)

Literature: PMID:20486657, PMID:19395484

Enzyme classification: EC 1.3.99.32, glutaryl-CoA dehydrogenase (acceptor)
Cross-references: KEGG R05579; MetaCyc RXN-12957
Rhea entry RHEA:47420.
